A drug

[Properties]
- Formula: C27H34N2O7. HCl
- Exact mass: 534.2133
- Mol weight: 535.03

[Efficacy]
- Antihypertensive, Angiotensin-converting enzyme inhibitor

[Diseases]
- Hypertension

[Targets]
- ACE (CD143)

[Pathways of the targets]
- Renin-angiotensin system (hsa04614)

[Class]
- Cardiovascular agent
- DG01925  Renin-angiotensin system inhibitor
- DG01501  Angiotensin-converting enzyme inhibitor
- DG03231  Antihypertensive
- DG01501  Angiotensin-converting enzyme inhibitor

Name of this drug: Moexipril hydrochloride (USP)
KEGG drug D00623
Also called: Univasc (TN)

[Classification]
- Anatomical Therapeutic Chemical (ATC) classification > C CARDIOVASCULAR SYSTEM > C09 AGENTS ACTING ON THE RENIN-ANGIOTENSIN SYSTEM > C09A ACE INHIBITORS, PLAIN > C09AA ACE inhibitors, plain > C09AA13 Moexipril
- USP drug classification > Cardiovascular Agents > Angiotensin-converting Enzyme (ACE) Inhibitors > Moexipril
- Drug groups > Cardiovascular agent > DG01925  Renin-angiotensin system inhibitor > DG01501  Angiotensin-converting enzyme inhibitor > DG00344  Moexipril
- Drug groups > Cardiovascular agent > DG03231  Antihypertensive > DG01501  Angiotensin-converting enzyme inhibitor > DG00344  Moexipril
- Drug classes > Cardiovascular agent > DG01501  Angiotensin-converting enzyme inhibitor
- Drug classes > Cardiovascular agent > DG03231  Antihypertensive
- Target-based classification of drugs > Peptidases and inhibitors > Metallo peptidases > Family M2 > ACE (CD143)

[Comment]
- ATC code: C09AA13
- Chemical structure group: DG00344
- Product (DG00344): D00623<US>

[Cross-references]
- CAS: 82586-52-5
- PubChem: 7847689
- LigandBox: D00623
- NIKKAJI: J558.869C
